ModelSEED biochemistry: compounds

DNA-With-G-A-Mismatch (cpd26901): formula C10H11N5O9P2R2, charge -2; SMILES *OP(=O)([O-])OC[C@H]1O[C@@H](n2cnc3c(N)ncnc32)C[C@@H]1OP(=O)([O-])O*; MetaCyc DNA-With-G-A-Mismatch; reaction: DNA-With-G-A-Mismatch <=> DNA-With-Mismatched-Adenine (rxn26025)
DNA-With-Mismatched-Adenine (cpd26903): MetaCyc DNA-With-Mismatched-Adenine; reaction: DNA-With-G-A-Mismatch <=> DNA-With-Mismatched-Adenine (rxn26025)
DNA-With-Pyrimidine-Dimers (cpd26904): formula C20H26N4O21P4R4, charge -4; SMILES *OP(=O)([O-])OC[C@H]1O[C@H](N2CNC(=O)C3(C)C2C2(C)C(=O)NC(=O)N([C@@H]4C[C@H](OP(=O)([O-])O*)[C@@H](COP(=O)([O-])O*)O4)C32)C[C@@H]1OP(=O)([O-])O*; MetaCyc DNA-With-Pyrimidine-Dimers; reaction: H2O + DNA-With-Pyrimidine-Dimers <=> DNA-containing-abasic-Sites (rxn18016)
DNA-containing-a-Purinic-Sites (cpd26907): MetaCyc DNA-containing-a-Purinic-Sites; reaction: H2O + DNA-with-Alkylated-Adenines <=> 3-Methyladenine + DNA-containing-a-Purinic-Sites (rxn26131)
DNA-with-Holiday-Junctions (cpd26912): synonyms a DNA with unresolved recombinational or Holliday junctions, created by RecA; MetaCyc DNA-with-Holiday-Junctions; reaction: DNA-with-Holiday-Junctions <=> DNA-Segment-Placeholder (rxn26018)
DOH-iso-val (cpd26917): MetaCyc DOH-ISO-VAL
dTDP-4-amino-4,6-dideoxy-beta-D-galactose (cpd26920): formula C16H26N3O14P2, charge -1, mass 547.0; SMILES Cc1cn([C@H]2C[C@H](O)[C@@H](COP(=O)([O-])OP(=O)([O-])O[C@@H]3O[C@H](C)[C@H]([NH3+])[C@H](O)[C@H]3O)O2)c(=O)[nH]c1=O; InChIKey UIVJXHWSIFBBCY-TUZIAHAMSA-M; MetaCyc DTDP-4-AMINO-46-DIDEOXY-D-GALACTOSE
DTDP-4-DEHYDRO-6-DEOXY-D-GALACTOSE (cpd26921): formula C16H22N2O15P2, charge -2, mass 546.0; SMILES Cc1cn([C@H]2C[C@H](O)[C@@H](COP(=O)([O-])OP(=O)([O-])OC3O[C@H](C)C(=O)[C@H](O)[C@H]3O)O2)c(=O)[nH]c1=O; InChIKey PSXWNITXWWECNY-SRPWTXKTSA-L; MetaCyc DTDP-4-DEHYDRO-6-DEOXY-D-GALACTOSE; reaction: 2-Oxoglutarate + CPD-14020 <=> L-Glutamate + DTDP-4-DEHYDRO-6-DEOXY-D-GALACTOSE (rxn17655)
dUDP-L-rhamnose (cpd26922): formula C15H22N2O15P2, charge -2, mass 534.0; SMILES C[C@@H]1OC(OP(=O)([O-])OP(=O)([O-])OC[C@H]2O[C@@H](n3ccc(=O)[nH]c3=O)C[C@@H]2O)[C@H](O)[C@H](O)[C@H]1O; InChIKey WQNUMQIGYLPRJS-UGXKCPMBSA-L; synonyms dUDP-rhamnose; MetaCyc DUDP-L-RHAMNOSE
Damaged-DNA (cpd26923): MetaCyc Damaged-DNA; reaction: Damaged-DNA <=> AP-Site-Created (rxn26017)
Deacetylated-Peptidoglycan (cpd26925): formula C76H123N16O38R4, charge -1; SMILES *O[C@@H]1O[C@H](CO)[C@@H](O[C@@H]2O[C@H](CO)[C@@H](O[C@@H]3O[C@H](CO)[C@@H](O[C@@H]4O[C@H](CO)[C@@H](O*)[C@H](O)[C@H]4NC(C)=O)[C@H](O[C@H](C)C(=O)N[C@@H](C)C(=O)N[C@H](CCC(=O)N[C@@H](CCCC(*)[NH3+])C(=O)N[C@H](C)C(=O)N[C@H](C)C(=O)[O-])C(=O)[O-])[C@H]3NC(C)=O)[C@H](O)[C@H]2[NH3+])[C@H](O[C@H](C)C(=O)N[C@@H](C)C(=O)N[C@H](CCC(=O)N[C@@H](CCCC(*)[NH3+])C(=O)N[C@H](C)C(=O)N[C@H](C)C(=O)[O-])C(=O)[O-])[C@H]1NC(C)=O; synonyms a deacetylated peptidoglycan; MetaCyc Deacetylated-Peptidoglycan; reaction: H2O + Peptidoglycans <=> Acetate + Deacetylated-Peptidoglycan (rxn21611)
Deacetylated-histones (cpd26926): MetaCyc Deacetylated-histones; reaction: Acetylated-histones <=> N6-acetyl-L-lysine + Deacetylated-histones (rxn18178)
Degraded-Von-Willebrand-Factor (cpd26929): synonyms a degraded product of von willebrand factor; MetaCyc Degraded-Von-Willebrand-Factor; reaction: Von-Willebrand-Factor <=> Degraded-Von-Willebrand-Factor (rxn21427)
Delta-Selinenes (cpd26932): formula C15H24, charge 0, mass 204.0; SMILES CC1=C2C=C(C(C)C)CCC2(C)CCC1; InChIKey VEGYMPQCXPVQJY-UHFFFAOYSA-N; synonyms (10xi)-eudesma-4,6-diene; 4,8a-dimethyl-6-(propan-2-yl)-1,2,3,7,8,8a-hexahydronaphthalene; 6-isopropyl-4,8a-dimethyl-1,2,3,7,8,8a-hexahydronaphthalene; a (4aR)-1,4a-dimethyl-7-(propan-2-yl)-2,3,4,4a,5,6-hexahydronaphthalene; a beta-cyperene; a delta-selinene; a naphthalene, 2,3,4,4a,5,6-hexahydro-1,4a-dimethyl-7-(1-methylethyl)-; delta-Selinen; MetaCyc Delta-Selinenes; ChEBI 49278; reaction: Farnesyldiphosphate => PPi + Delta-Selinenes (rxn23656)
Deoxynucleotides (cpd26943): formula C5H9O3R, charge 0; SMILES *[C@H]1C[C@H](O)[C@@H](CO)O1; synonyms a 2'-deoxyribonucleotide; a deoxynucleotide; a deoxyribonucleotide; MetaCyc Deoxynucleotides
Deoxystreptamine-Antib (cpd26944): formula C6H14N2O3R2, charge 2; SMILES *OC1[C@@H](O)C(O*)[C@@H]([NH3+])C[C@H]1[NH3+]; MetaCyc Deoxystreptamine-Antib; reaction: Acetyl-CoA + Deoxystreptamine-Antib <=> CoA + H+ + N3-Acetal-deoxystreptamine-antib (rxn19163)
Dep-HMG-CoA-reductase-NADPH-kinases (cpd26945): synonyms dephospho-[hydroxymethylglutaryl-CoA reductase (NADPH)] kinase; MetaCyc Dep-HMG-CoA-reductase-NADPH-kinases; reaction: ATP + Dep-HMG-CoA-reductase-NADPH-kinases <=> ADP + HMG-CoA-reductase-NADPH-kinases (rxn19464)
Dermatan-sulfate-disaccharides (cpd26952): formula C14H20NO18S2, charge -3, mass 557.0; SMILES CC(=O)N[C@@H]1[C@@H](O[C@@H]2O[C@@H](C(=O)[O-])[C@@H](O)[C@H](O)[C@H]2OS(=O)(=O)[O-])[C@@H](OS(=O)(=O)[O-])[C@@H](CO)O[C@@H]1O; InChIKey KYXFEXHDCVKJRO-YEUPZNETSA-K; synonyms IdoA2S-GalNAC4S; beta-IdoA2S-(1->3)-GalNAC4S; dermatan sulfate disaccharide; dermatan sulfate repeat unit; MetaCyc Dermatan-sulfate-disaccharides; reaction: H2O + Dermatan-Sulfate <=> Dermatan-sulfate-disaccharides (rxn21994)
Desaturated-Thalian-diols (cpd26953): formula C30H44OR4, charge 0; SMILES *C1C2=C(C(*)C(*)[C@]2(C)[C@H](C)/C=C\C=C(/C)CCC=C(C)C)[C@@]2(C)CC[C@H](O)C(C)(C)[C@@H]2C1*; MetaCyc Desaturated-Thalian-diols; reaction: O2 + H+ + NADH-P-OR-NOP + Thalian-diols <=> 2 H2O + Desaturated-Thalian-diols + NAD-P-OR-NOP (rxn25723)
Detyrosinated-alpha--tubulins (cpd26954): MetaCyc Detyrosinated-alpha--tubulins; reaction: ATP + L-Tyrosine + Detyrosinated-alpha--tubulins <=> ADP + Phosphate + Alpha-tubulins (rxn19003)
Dextran-Fragments (cpd26955): synonyms a dextran fragment; MetaCyc Dextran-Fragments; reaction: H2O + DEXTRAN <=> Dextran-Fragments (rxn17899)
Di-Rhamnolipids (cpd26956): formula C20H31O13R2, charge -1; SMILES *C[C@H](CC(=O)[O-])OC(=O)C[C@@H](C*)O[C@@H]1O[C@@H](C)[C@H](O)[C@@H](O)[C@H]1O[C@@H]1O[C@@H](C)[C@H](O)[C@@H](O)[C@H]1O; synonyms a di-rhamnolipid; MetaCyc Di-Rhamnolipids; reaction: dTDP-rhamnose + Mono-Rhamnolipids <=> H+ + dTDP + Di-Rhamnolipids (rxn22124)
Di-trans-poly-cis-polyprenyl-PP (cpd26957): synonyms a di-trans, poly-cis-polyisoprenyl diphosphate; MetaCyc Di-trans-poly-cis-polyprenyl-PP; reaction: Isopentenyldiphosphate + Farnesyldiphosphate <=> PPi + Di-trans-poly-cis-polyprenyl-PP (rxn22275)
Diacylglycerol-NNN-trimethylhomoserines (cpd26959): formula C12H19NO7R2, charge 0; SMILES *C(=O)OC[C@H](COCC[C@@H](C(=O)[O-])[N+](C)(C)C)OC(*)=O; synonyms a diacylglyceryl-N,N,N-trimethyl-L-homoserine; a diacylglyceryl-N,N,N-trimethylhomoserine; MetaCyc Diacylglycerol-NNN-trimethylhomoserines; reaction: 3 S-Adenosyl-L-methionine + Diacylglycerolhomoserines <=> 3 S-Adenosyl-homocysteine + 3 H+ + Diacylglycerol-NNN-trimethylhomoserines (rxn22794)
Diamines (cpd26963): MetaCyc Diamines; reaction: H2O + O2 + Diamines <=> NH3 + H2O2 + Monoamines (rxn25693)
Dihydrocarveols (cpd26966): formula C10H18O, charge 0, mass 154.0; SMILES C=C(C)C1CCC(C)C(O)C1; InChIKey KRCZYMFUWVJCLI-UHFFFAOYSA-N; synonyms a dihydrocarveol; MetaCyc Dihydrocarveols; reaction: NAD + Dihydrocarveols <=> NADH + H+ + Dihydrocarvones (rxn25536)
Dihydroquercetins (cpd26970): formula C15H12O7, charge 0, mass 304.0; SMILES O=C1c2c(O)cc(O)cc2OC(c2ccc(O)c(O)c2)[C@H]1O; InChIKey CXQWRCVTCMQVQX-MLCCFXAWSA-N; synonyms a cis or trans dihydroquercetin; dihydroquercetin; MetaCyc Dihydroquercetins; reaction: O2 + 2-Oxoglutarate + Resivit => H2O + CO2 + Succinate + Dihydroquercetins (rxn17062)
Dioxindole-3-Acetyl-3-O-hexoses (cpd26972): formula C16H18NO9, charge -1, mass 369.0; SMILES O=C([O-])CC1(O[C@@H]2OC(CO)C(O)C(O)C2O)C(=O)Nc2ccccc21; InChIKey DNQQEEOKVVSMQI-KWOMKUEJSA-M; synonyms 2-oxindole-3-acetyl-3-O-hexose; 3-(-O-hexosyl)-dioxindole-3-acetate; DiOxIAA-hexose; a dioxindole-3-acetyl-3-O-hexose; MetaCyc Dioxindole-3-Acetyl-3-O-hexoses; reaction: 3-OH-2-oxindole-3-acetate + Glucosylated-Glucose-Acceptors <=> Dioxindole-3-Acetyl-3-O-hexoses + Non-Glucosylated-Glucose-Acceptors (rxn25381)
Dipeptides-With-Asp-At-N-Terminal (cpd26973): formula C6H8N2O5R, charge -1; SMILES *[C@H](NC(=O)[C@@H]([NH3+])CC(=O)[O-])C(=O)[O-]; synonyms a dipetide with L-aspartate at the N-terminal; a dipetide with an N-terminal L-aspartate; MetaCyc Dipeptides-With-Asp-At-N-Terminal; reaction: H2O + Dipeptides-With-Asp-At-N-Terminal <=> L-Aspartate + Amino-Acids-20 (rxn18048)
Dipeptides-With-Hist-C-Terminal-Position (cpd26974): formula C8H11RN4O3, charge 0; SMILES *[C@H]([NH3+])C(=O)N[C@@H](Cc1c[nH]cn1)C(=O)[O-]; synonyms a dipeptide with a C-terminal L-histidine; MetaCyc Dipeptides-With-Hist-C-Terminal-Position; reaction: H2O + Dipeptides-With-Hist-C-Terminal-Position <=> L-Histidine + Amino-Acids-20 (rxn18047)
Dipeptides-With-Met-Amino (cpd26975): formula C7H13N2O3RS, charge 0; SMILES *[C@H](NC(=O)[C@@H]([NH3+])CCSC)C(=O)[O-]; synonyms Met-Xaa dipeptide; a dipeptide with L-methionine at the N-terminal; a dipeptide with an N-terminal L-methionine; MetaCyc Dipeptides-With-Met-Amino; reaction: H2O + Dipeptides-With-Met-Amino <=> L-Methionine + Amino-Acids-20 (rxn18038)
Donor-H2 (cpd26978): formula R, charge 0; SMILES *; synonyms A(H2); a reduced two electron carrier; a reduced unknown two electron acceptor; a reduced unknown two electron donor; MetaCyc Donor-H2; ChEBI 17499; takes part in 1330 reactions
Donor-Xyloglucan-Cleaved-Xyloglucanyls (cpd26979): synonyms a donor Xyloglucan with cleaved xyloglucanyl segment; MetaCyc Donor-Xyloglucan-Cleaved-Xyloglucanyls; reaction: Acceptor-Xyloglucans + Donor-Xyloglucans <=> Accep-Xyloglucan-With-Xyloglucanyl-Segs + Donor-Xyloglucan-Cleaved-Xyloglucanyls (rxn17560)
Donor-Xyloglucans (cpd26980): synonyms a donor xyloglucan; MetaCyc Donor-Xyloglucans; reaction: Acceptor-Xyloglucans + Donor-Xyloglucans <=> Accep-Xyloglucan-With-Xyloglucanyl-Segs + Donor-Xyloglucan-Cleaved-Xyloglucanyls (rxn17560)
EDDHA (cpd26989): formula C18H18N2O6, charge -2, mass 360.0; SMILES O=C([O-])C(NCCNC(C(=O)[O-])c1ccccc1O)c1ccccc1O; InChIKey PZZHMLOHNYWKIK-UHFFFAOYSA-L; synonyms ethylenediamine-di-o-hydroxyphenylacetic acid; MetaCyc EDDHA
EFTH2 (cpd26990): MetaCyc EFTH2
EG10487-MONOMER (cpd26991): MetaCyc EG10487-MONOMER; reaction: ATP + Carbamoylphosphate + EG10487-MONOMER <=> Phosphate + PPi + AMP + MONOMER0-4166 (rxn26397)
EGTA (cpd26992): formula C14H22N2O10, charge -2, mass 380.0; SMILES O=C([O-])C[NH+](CCOCCOCC[NH+](CC(=O)[O-])CC(=O)[O-])CC(=O)[O-]; InChIKey DEFVIWRASFVYLL-UHFFFAOYSA-L; synonyms egtazic acid; ethyleneglycol-bis-N,N'-tetraacetic acid; MetaCyc EGTA
3-(6-aminopurin-9-yl)nonan-2-ol (cpd26993): formula C14H23N5O, charge 0, mass 277.0; SMILES CCCCCCC(C(C)O)n1cnc2c(N)ncnc21; InChIKey IOSAAWHGJUZBOG-UHFFFAOYSA-N; synonyms 9-erythro-(2-hydroxy-3-nonyl)adenine; EHNA; MetaCyc EHNA
EIF5A-HYPUSINE (cpd26996): formula C10H24N3O2R2, charge 3; SMILES *[NH2+][C@@H](CCCC[NH2+]C[C@H](O)CC[NH3+])C(*)=O; synonyms an [eIF5A]-N6-[(R)-4-amino-2-hydroxybutyl]-L-lysine; an [eIF5A]-hypusine; hypusine residue; hypusinium residue; MetaCyc EIF5A-HYPUSINE; ChEBI 91175; reaction: O2 + CPD-9973 + Donor-H2 <=> H2O + Acceptor + EIF5A-HYPUSINE (rxn19456)
EPITHIONITRILES (cpd27000): formula C3H3NRS, charge 0; SMILES N#C*C1CS1; synonyms an epithionitrile; MetaCyc EPITHIONITRILES; ChEBI 183085; reaction: Alkenyl-Thiohydroximate-O-Sulfates <=> Sulfate + EPITHIONITRILES (rxn24646)
E-pyridine-3-aldoxime (cpd27001): formula C6H6N2O, charge 0, mass 122.0; SMILES O/N=C\c1cccnc1; InChIKey YBKOPFQCLSPTPV-YVMONPNESA-N; MetaCyc EPYRIDALDOX; reaction: E-pyridine-3-aldoxime => H2O + 3-cyanopyridine (rxn20709)
ergosta-5,7,22,23,-(28)-tetraen-3-beta-ol (cpd27002): formula C28H42O, charge 0, mass 394.0; SMILES C=C(/C=C/C(C)C1CCC2C3=CC=C4CC(O)CCC4(C)C3CCC21C)C(C)C; InChIKey SQFQJKZSFOZDJY-BQYQJAHWSA-N; synonyms ergosta-5,7,22,23-(28)-tetraen-3-beta-ol; MetaCyc ERGOSTA-572223-28-TETRAEN-3-BETA-OL
ERK (cpd27003): MetaCyc ERK; reaction: 2 ATP + ERK <=> 2 ADP + Phospho-ERK (rxn26991)